COQ3 (Homo sapiens): relations recorded in KEGG
The pairs below are inferred automatically from reactions and complexes. Any citations are for those, not for the pair itself.

COQ3 catalyses a step that follows the step catalysed by GNMT; HNMT; INMT; KMT5B; METTL6; TPMT.
COQ3 catalyses a step that precedes the step catalysed by GNMT; HNMT; INMT; KMT5B; METTL6; TPMT.